# UgtR regulon

Organism: Petrotoga mobilis SJ95
Source: RegPrecise 3
Regulator type: Transcription factor
Regulation mode: repressor
Size: 5 genes in 1 operons
Method: comparative genomics reconstruction; positions are relative to the first gene's start codon

Regulated operons:
Operon ugtE-ugtF-ugtG-TM1229-ugtR
  Site: AacGAAAATTTTCTtT at -79 (score 5.6)
  ugtE (Pmob_0074): hypothetical sugar ABC transporter, solute-binding protein UgtE
  ugtF (Pmob_0073): hypothetical sugar ABC transporter, membrane protein UgtF
  ugtG (Pmob_0072): hypothetical sugar ABC transporter, membrane protein UgtG
  TM1229 (Pmob_0071): glycosyl transferase family 2
  ugtR (Pmob_0070): predicted sugar catabolic transcriptional regulator UgtR, RpiR family

Biological process: Sugar utilization
Regulator family: RpiR
Regulator locus tag: Pmob_0070
Regulog: UgtR - Thermotogales
